MSMEG_3264 - Mycobacteriaceae
Mycobacteriaceae, RegPrecise 3

Biological process: Erythritol utilization; D-threitol utilization
Regulator family: DeoR
Regulator type: Transcription factor
Genomes: Mycobacterium sp. JLS (9 genes); Mycobacterium smegmatis str. MC2 155 (10 genes)
Most common sites: TGCACATCTGTCCAGAACATCTGTTCA, AGAACATCTGTTCAGGGAGAATCTGTT, TGAACAGATGTTCTGGACAGATGTGCA, TGAACAGATGTTCTGGACAATTGTGCA, TGCACAATTGTCCAGAACATCTGTTCA

Regulated gene orthologs, most conserved first:
- MSMEG_3264 (Transcriptional regulator for D-threitol and erythritol utilization, DeoR family): 2 of 2 genomes (Mjls_2592, MSMEG_3264)
- MSMEG_3265 (homolog of sorbitol dehydrogenase): 2 of 2 genomes (Mjls_2593, MSMEG_3265)
- MSMEG_3266 (Predicted erythritol ABC transporter 1, substrate-binding component): 2 of 2 genomes (Mjls_2594, MSMEG_3266)
- MSMEG_3267 (Predicted erythritol ABC transporter, permease protein): 2 of 2 genomes (Mjls_2595, MSMEG_3267)
- MSMEG_3268 (Predicted erythritol ABC transporter, permease protein): 2 of 2 genomes (Mjls_2596, MSMEG_3268)
- MSMEG_3269 (Predicted erythritol ABC transporter 1, ATP-binding protein): 2 of 2 genomes (Mjls_2597, MSMEG_3269)
- MSMEG_3270 (Predicted erythritol ABC transporter 1, ATP-binding protein): 2 of 2 genomes (Mjls_2598, MSMEG_3270)
- MSMEG_3271 (D-erythrulose kinase): 2 of 2 genomes (Mjls_2599, MSMEG_3271)
- MSMEG_3272 (D-erythrulose 4-phosphate isomerase): 2 of 2 genomes (Mjls_2600, MSMEG_3272)
- MSMEG_3262 (oxidoreductase, short-chain dehydrogenase-reductase family (kduD)): 1 of 2 genomes (MSMEG_3262)
